# PITX1
Type: protein
Organism: Homo sapiens
Identifier: P78337
Protein name: Pituitary homeobox 1

Targets:
- PITX1 up-regulates the activity of POU1F1 by binding. PMID 8755540
- PITX1 increases the expression of LHB by transcriptional regulation (indirect). PMID 19106114
- PITX1 represses the expression of GNRH1 by transcriptional regulation (indirect). PMID 19106114